Organism: Pseudomonas aeruginosa PAO1
Location: Cytoplasmic
General function: cofactor biosynthetic process, lipoate biosynthetic process
Specific function: lipoate synthase activity, 4 iron, 4 sulfur cluster binding, catalytic activity, iron-sulfur cluster binding

Reactions
Octanoylated-Gcv-H + S-Adenosylmethionine => PROTEIN-LIPOYLLYSINE + L-Methionine + 5'-Deoxyadenosine + Hydrogen ion
Octanoylated-domains + S-Adenosylmethionine => Lipoyl-Protein-N6-lipoyllysine + 5'-Deoxyadenosine + L-Methionine

Gene Ontology
Function: lipoate synthase activity; 4 iron, 4 sulfur cluster binding; catalytic activity; iron-sulfur cluster binding
Process: cofactor biosynthetic process; lipoate biosynthetic process

Protein: lipoate synthase lipoic acid synthetase (lis, PA3996); also called lipA